Reaction: 2 N-acetyl-beta-neuraminate (MNXM1106047) + De-Fuc, reducing GlcNAc removed, de-Sia form of PA6 (w/o peptide linkage) (MNXM8518) = De-Fuc, reducing GlcNAc removed form of PA6 (w/o peptide linkage) (MNXM7257) + 2 H2O (WATER)
Not balanced or not checked.
Compounds:
- N-acetyl-beta-neuraminate (MNXM1106047; chebi:58705), C11H18NO9, charge -1, SMILES CC(=O)N[C@H]1[C@H]([C@H](O)[C@H](O)CO)O[C@](O)(C(=O)[O-])C[C@@H]1O
- De-Fuc, reducing GlcNAc removed, de-Sia form of PA6 (w/o peptide linkage) (MNXM8518; biggM:l2n2m2mn)
- De-Fuc, reducing GlcNAc removed form of PA6 (w/o peptide linkage) (MNXM7257; biggM:s2l2n2m2mn)
- H2O (WATER; mnx:WATER), H2O, charge 0, SMILES [H]O[H]

The same reaction in each source database:
- BiGG: 2 N-Acetylneuraminate + De-Fuc, reducing GlcNAc removed, de-Sia form of PA6 (w/o peptide linkage) = 2 H2O H2O + De-Fuc, reducing GlcNAc removed form of PA6 (w/o peptide linkage)

Names: Sialidase, lysosomal

Source identifiers: BiGG SIAASE, BiGG SIAASEly
MetaNetX MNXR104385
